A biochemical reaction

Equation
(E)-2-(2-Furyl)-3-(5-nitro-2-furyl)acrylamide <=> (Z)-2-(2-Furyl)-3-(5-nitro-2-furyl)acrylamide

Compounds
* (E)-2-(2-Furyl)-3-(5-nitro-2-furyl)acrylamide (C04621, C11H8N2O5)
* (Z)-2-(2-Furyl)-3-(5-nitro-2-furyl)acrylamide (C04622, C11H8N2O5)

Substrate-product pairs
* (E)-2-(2-Furyl)-3-(5-nitro-2-furyl)acrylamide / (Z)-2-(2-Furyl)-3-(5-nitro-2-furyl)acrylamide (RC01175)

Name of this reaction: (E)-2-(2-furyl)-3-(5-nitro-2-furyl)acrylamide cis-trans-isomerase
KEGG reaction R04538

Enzymes
* furylfuramide isomerase (EC 5.2.1.6)

Cross-references
* RHEA: 21851
